Reaction: tetrahydrofolate:L-glutamate gamma-ligase (ADP-forming)
KEGG reaction R00942

[Equation]
ATP + Tetrahydrofolate + L-Glutamate <=> ADP + Orthophosphate + THF-L-glutamate

[Compounds]
- ATP (C00002, C10H16N5O13P3)
- ADP (C00008, C10H15N5O10P2)
- Orthophosphate (C00009, H3PO4)
- L-Glutamate (C00025, C5H9NO4)
- Tetrahydrofolate (C00101, C19H23N7O6)
- THF-L-glutamate (C09332, C24H30N8O9)

[Substrate-product pairs]
- ATP / ADP (RC00002)
- L-Glutamate / THF-L-glutamate (RC00064)
- Tetrahydrofolate / THF-L-glutamate (RC00090)

[Pathways]
- Folate biosynthesis (map00790)
- Biosynthesis of cofactors (map01240)

[Enzymes]
- tetrahydrofolate synthase (EC 6.3.2.17)

[Orthologs]
- folylpolyglutamate synthase (FPGS, K01930): human FPGS; budding yeast MET7; Arabidopsis DFC, DFD, DFB
- dihydrofolate synthase / folylpolyglutamate synthase (folC, K11754): E. coli folC
- dihydrofolate synthase / folylpolyglutamate synthase (folC2, K22099)
